Caption: Both G-protein and β-arrestin mediated signaling pathways can lead to ERK activation. However, the subcellular distributions of activated ERK1/2 are different. The phosphorylated ERK1/2 mediated by the β-arrestin signaling pathway largely remain in cytoplasm, while the phosphorylated ERK1/2 mediated by the G-protein signaling pathway translocate to the nucleus.
Paper: Minireview: Targeting GPCR Activated ERK Pathways for Drug Discovery. Haifeng Eishingdrelo, et al. Curr Chem Genom Transl Med. 2013;7:9-15. PMC3854659, F1
Pathway figure: Both G-protein and Beta-arrestin mediated signaling pathways can lead to ERK activation
